Disturbance in microtubule dynamic instability leads to Impaired axonial transport
Key event relationship 1834, AOP-Wiki
Upstream event: Disturbance in microtubule dynamic instability
Downstream event: Impaired axonial transport

Part of:
- Microtubule interacting drugs lead to peripheral neuropathy (AOP 279)

Biological plausibility:
An impairment in axonal transport leads to an inadequate supply of the neuronal periphery.
Mutations linked to microtubules are known to cause peripheral neuropathies:
- Mutations in the TUBB3 coding gene are known to cause congenital fibrosis of the extraocular muscle type 3 (CFEOM3) and also lead to later-onset peripheral neuropathies. Microtubules were shown to be more stable and changes to microtubule dynamic instability were evidenced. Furthermore, Kif21a exhibits impaired interaction with microtubules thereby influencing axonal transport. [1]
- Patients suffering from Charcot-Marie-Tooth (CMT) neuropathy exhibit length-dependend degeneration of peripheral nerves. CMT type 2 is associated with axonal degeneration leading to reduced action potentials. CMT2F is caused by a mutation in the gene coding for heat shock protein B1 (HSPB1). [2] Heat shock proteins can stabilize or protect the structure of other proteins and specifically mutated HSPB1 was shown to bind to and stabilize microtubules and disturb microtubule dynamic instability (see below). [3]

Empirical evidence:
- Enhanced binding to microtubules was documented for mutated HSPB1 (measured by immunoprecipitation, cosedimentation assay, KD determination (SPR)). Furthermore, mutated HSPB1 was shown to stabilize microtubules (measured by cold-induced depolymerization assay, Nocodazole approach, cell migration (scratch) assay) and thereby disrupt microtubule dynamic instability (measured by tracking of TUBB3-GFP microtubules and in HSPB1 transgenic mice). [3]
- TUBB3 mutations were shown to change binding of KIFs to microtubules and thereby disrupt axonal transport of vesicles and mitochondria in cells derived from the peripheral nervous system. [4]
- Taxol, known to disrupt microtubule dynamic instability [5, 6], was proven to decrease transport of horseradish peroxidase in dorsal root ganglia neurons (and also less microtubule crosslinks were observed) Intact axonal transport can be re-gained after taxol wash-out (1 day treatment, 2 days wash-out). [7].
- It was shown that Taxol inhibits anterograde fast (and retrograde) axonal transport in rat sciatic nerves [8] and anterograde transport in SK-N-SH human neuroblastoma cells and mice sciatic nerves [9].
- Taxol, ixabepilone, vincristine and eribulin, all of which are known to suppress microtubule dynamic instability, were proven to have inhibitory effects on anterograde fast axonal transport in isolated squid axoplasm. [10]
- Posttranslational modifications of tubulin were shown to increase upon Taxol treatment and an increase in the stabile fraction of microtubules was observed. In the same time scale, also KIF1 accumulation was observed indicating disruption of axonal transport. [11]

Uncertainties and inconsistencies:
Quantitative data illustrating a causal relationship between KE1 and the KE2 is not available.
Most studies in the literature only deal with the direct link of ‘known MSAs’ to KE2 ‘impaired axonal transport’. The disturbance in microtubule dynamic instability was rarely proven in studies using MSAs to investigate their effects on axonal transport. [8-10] Concentration- and/or time-dependency was investigated only in some of the studies. [7, 9-11]
Results of transport experiments are sometimes contradicting regarding the inhibition of retrograde axonal transport upon Taxol treatment, e.g. Smith et. al claims that only anterograde transport is inhibited [9], however, Nakata et. al found anterograde as well as retrograde transport to be inhibited [8].

References:
1. Tischfield, M.A., et al., Human TUBB3 mutations perturb microtubule dynamics, kinesin interactions, and axon guidance. Cell, 2010. 140(1): p. 74-87.
2. Ismailov, S.M., et al., A new locus for autosomal dominant Charcot-Marie-Tooth disease type 2 (CMT2F) maps to chromosome 7q11-q21. Eur J Hum Genet, 2001. 9(8): p. 646-50.
3. Almeida-Souza, L., et al., Small heat-shock protein HSPB1 mutants stabilize microtubules in Charcot-Marie-Tooth neuropathy. J Neurosci, 2011. 31(43): p. 15320-8.
4. Niwa, S., H. Takahashi, and N. Hirokawa, beta-Tubulin mutations that cause severe neuropathies disrupt axonal transport. Embo j, 2013. 32(10): p. 1352-64.
5. Derry, W.B., L. Wilson, and M.A. Jordan, Substoichiometric Binding of Taxol Suppresses Microtubule Dynamics. Biochemistry, 1995. 34(7): p. 2203-2211.
6. Witte, H., D. Neukirchen, and F. Bradke, Microtubule stabilization specifies initial neuronal polarization. The Journal of Cell Biology, 2008. 180(3): p. 619-632.
7. Theiss, C. and K. Meller, Taxol impairs anterograde axonal transport of microinjected horseradish peroxidase in dorsal root ganglia neurons in vitro. Cell Tissue Res, 2000. 299(2): p. 213-24.
8. Nakata, T. and H. Yorifuji, Morphological evidence of the inhibitory effect of taxol on the fast axonal transport. Neuroscience Research, 1999. 35(2): p. 113-122.
9. Smith, J.A., et al., Structural Basis for Induction of Peripheral Neuropathy by Microtubule-Targeting Cancer Drugs. Cancer Research, 2016. 76(17): p. 5115-5123.
10. LaPointe, N.E., et al., Effects of eribulin, vincristine, paclitaxel and ixabepilone on fast axonal transport and kinesin-1 driven microtubule gliding: implications for chemotherapy-induced peripheral neuropathy. Neurotoxicology, 2013. 37: p. 231-9.
11. Hammond, J.W., et al., Posttranslational modifications of tubulin and the polarized transport of kinesin-1 in neurons. Mol Biol Cell, 2010. 21(4): p. 572-83.